A compound

Properties:
* Formula: C7H7NO3
* Exact mass: 153.0426
* Mol weight: 153.14

Reactions:
* L-Aspartate 4-semialdehyde + Glycerone phosphate <=> this compound + Orthophosphate + 2 H2O (R08650)
* 2-Amino-4,5-dihydroxy-6-oxo-7-(phosphooxy)heptanoate <=> this compound + Orthophosphate + 2 H2O (R10469, EC 4.1.99.20)
* 2 this compound + Acetylcysteine + 2 Oxygen <=> Grixazone B + 4 H2O + CO2 (R10720, EC 1.10.3.15)
* this compound + NADPH + H+ + Oxygen <=> 3-Amino-2,4-dihydroxybenzoate + NADP+ + H2O (R12912, EC 1.14.13.249)

Pathways:
* Biosynthesis of various other secondary metabolites (map00997)
* Biosynthesis of various antibiotics (map00998)
* Metabolic pathways (map01100)
* Biosynthesis of secondary metabolites (map01110)

Modules:
* Grixazone biosynthesis, aspartate 4-semialdehyde => grixazone B (M00905)
* Cremeomycin biosynthesis, aspartate/3,4-AHBA => cremeomycin (M00951)

This compound is 3-Amino-4-hydroxybenzoate.
KEGG compound C12115
Also called: 3-Amino-4-hydroxybenzoic acid; 3,4-AHBA

Cross-references:
* CAS: 1571-72-8
* PubChem: 14262
* ChEBI: 29476
* NIKKAJI: J35.814B
